MNXR106418: reaction in the MetaNetX namespace

Reaction: Protein-L-arginine = L-Arginyl-tRNA(Arg)
Not balanced or not checked.
Compounds:
- Protein-L-arginine (MNXM146517; keggC:C00613), C7H13N5O2*2, charge 0, SMILES [*]NC(=O)[C@H](CCCNC(=N)N)NC([*])=O
- L-Arginyl-tRNA(Arg) (MNXM741228; keggC:C02163), C26H41N9O17P2*2, charge 0, SMILES [*][C@@H]1O[C@H](CO)[C@@H](OP(=O)(O)OC[C@H]2O[C@@H]([*])[C@H](O)[C@@H]2OP(=O)(O)OC[C@H]2O[C@@H](N3C=NC4=C3N=CN=C4N)[C@H](OC(=O)[C@@H](N)CCCNC(=N)N)[C@@H]2O)[C@H]1O

The same reaction in each source database:
- KEGG R00167: L-Arginyl-tRNA(Arg) <=> Protein-L-arginine
